Curated chemical-gene interactions, Comparative Toxicogenomics Database
Organism: Chlorocebus aethiops

Effects on cell and tissue processes:
- the compound affects ATP metabolic process, in COS Cells (PMID 32949729)
- [the compound affects ATP metabolic process] which results in decreased abundance of Adenosine Triphosphate, in COS Cells (PMID 32949729)
- the compound results in increased negative regulation of cell population proliferation, in COS Cells (PMID 32949729)

Compound: Fluorouracil (MeSH D005472)
